A drug

[Properties]
* Formula: C21H32O3
* Exact mass: 332.2351
* Mol weight: 332.48

[Efficacy]
* Anesthetic

[Interactions]
* DDI search

[Class]
* Neuropsychiatric agent
* DG02030  Anesthetics
* DG02027  General anesthetics

The drug described above: Alfaxalone (INN)
KEGG drug D07282

[Classification]
* Anatomical Therapeutic Chemical (ATC) classification > N NERVOUS SYSTEM > N01 ANESTHETICS > N01A ANESTHETICS, GENERAL > N01AX Other general anesthetics > N01AX05 Alfaxalone
* Drug groups > Neuropsychiatric agent > DG02030  Anesthetics > DG02027  General anesthetics

[Comment]
* Steroid
* ATC code: N01AX05

[Cross-references]
* CAS: 23930-19-0
* PubChem: 51091619
* PDB-CCD: EY4[PDBj]
* LigandBox: D07282
* NIKKAJI: J3.157G
